Curated chemical-gene interactions, Comparative Toxicogenomics Database (part 2 of 2)
Organism: Rattus norvegicus

- the compound inhibits the reaction [Dietary Fats results in increased expression of SRC protein modified form] (PMID 22193921)
- stannous mesoporphyrin inhibits the reaction [the compound inhibits the reaction [Dietary Fats results in increased expression of SRC protein modified form]] (PMID 22193921)
- the compound inhibits the reaction [Glucose results in decreased phosphorylation of STAT3 protein] (PMID 24810525)
- zinc protoporphyrin inhibits the reaction [the compound inhibits the reaction [Glucose results in decreased phosphorylation of STAT3 protein]] (PMID 24810525)
- the compound inhibits the reaction [TBK1 protein binds to TICAM1 protein] (PMID 25780291)
- the compound inhibits the reaction [TLR4 protein binds to TICAM1 protein] (PMID 25780291)
- the compound inhibits the reaction [Dietary Fats results in increased expression of and results in increased secretion of TNF protein] (PMID 25959017)
- tin protoporphyrin IX inhibits the reaction [the compound inhibits the reaction [Dietary Fats results in increased expression of and results in increased secretion of TNF protein]] (PMID 25959017)
- zinc protoporphyrin inhibits the reaction [the compound results in decreased expression of TP53 protein] (PMID 20357190)
- the compound inhibits the reaction [Indomethacin results in increased expression of VCAM1 mRNA] (PMID 23892052)
- the compound inhibits the reaction [Dietary Fats results in increased expression of VEGFA protein] (PMID 25959017)
- tin protoporphyrin IX inhibits the reaction [the compound inhibits the reaction [Dietary Fats results in increased expression of VEGFA protein]] (PMID 25959017)

Effects on cell and tissue processes:
- the compound inhibits the reaction [Streptozocin results in increased acetyl-CoA biosynthetic process], in Heart (PMID 22675305)
- the compound inhibits the reaction [Dietary Fats results in decreased activation of protein kinase B activity], in Kidney Glomerulus (PMID 25959017)
- the compound inhibits the reaction [Dietary Fats results in decreased activation of protein kinase B activity], in Kidney (PMID 22193921)
- the compound results in increased activation of protein kinase B activity, in Serum (PMID 25571633)
- stannous mesoporphyrin inhibits the reaction [the compound inhibits the reaction [Dietary Fats results in decreased activation of protein kinase B activity]], in Kidney (PMID 22193921)
- tin protoporphyrin IX inhibits the reaction [the compound inhibits the reaction [Dietary Fats results in decreased activation of protein kinase B activity]], in Kidney Glomerulus (PMID 25959017)
- the compound inhibits the reaction [Glucose results in increased apoptotic process], in Myocytes, Cardiac, Cells, Cultured (PMID 24810525)
- the compound inhibits the reaction [[Lipopolysaccharides co-treated with IL13 protein] results in increased cell death], in Microglia, Cells, Cultured (PMID 25715797)
- the compound inhibits the reaction [Quercetin inhibits the reaction [Hydrogen Peroxide results in increased cell death]], in Brain, Cell Line, Tumor (PMID 16647178)
- the compound inhibits the reaction [Oxygen deficiency results in decreased cell population proliferation], in Myocytes, Cardiac, Cells, Cultured (PMID 24658657)
- tin protoporphyrin IX inhibits the reaction [the compound inhibits the reaction [Oxygen deficiency results in decreased cell population proliferation]], in Myocytes, Cardiac, Cells, Cultured (PMID 24658657)
- the compound inhibits the reaction [Oxygen deficiency results in increased creatine kinase activity], in Myocytes, Cardiac, Cells, Cultured (PMID 24658657)
- tin protoporphyrin IX inhibits the reaction [the compound inhibits the reaction [Oxygen deficiency results in increased creatine kinase activity]], in Myocytes, Cardiac, Cells, Cultured (PMID 24658657)
- the compound inhibits the reaction [Dietary Fats results in decreased creatinine metabolic process], in Kidney (PMID 25959017)
- tin protoporphyrin IX inhibits the reaction [the compound inhibits the reaction [Dietary Fats results in decreased creatinine metabolic process]], in Kidney (PMID 25959017)
- the compound inhibits the reaction [Dietary Fats results in decreased glucose homeostasis], in Serum (PMID 25959017)
- the compound inhibits the reaction [[Dietary Fats results in decreased glucose homeostasis] which results in increased abundance of Blood Glucose], in Serum (PMID 25959017)
- tin protoporphyrin IX inhibits the reaction [the compound inhibits the reaction [Dietary Fats results in decreased glucose homeostasis]], in Serum (PMID 25959017)
- tin protoporphyrin IX inhibits the reaction [the compound inhibits the reaction [[Dietary Fats results in decreased glucose homeostasis] which results in increased abundance of Blood Glucose]], in Serum (PMID 25959017)
- the compound affects glutathione metabolic process, in Spleen (PMID 23525258)
- [the compound affects glutathione metabolic process] which results in decreased abundance of Glutathione, in Spleen (PMID 23525258)
- the compound results in increased heme catabolic process, in Liver (PMID 23525258)
- [the compound results in increased heme catabolic process] which results in increased abundance of Carbon Monoxide, in Liver (PMID 23525258)
- the compound inhibits the reaction [Oxygen deficiency results in increased lactate dehydrogenase activity], in Myocytes, Cardiac, Cells, Cultured (PMID 24658657)
- tin protoporphyrin IX inhibits the reaction [the compound inhibits the reaction [Oxygen deficiency results in increased lactate dehydrogenase activity]], in Myocytes, Cardiac, Cells, Cultured (PMID 24658657)
- the compound inhibits the reaction [Streptozocin results in increased lipid catabolic process], in Heart (PMID 22675305)
- the compound inhibits the reaction [Dietary Fats results in increased lipid oxidation], in Serum (PMID 25959017)
- the compound inhibits the reaction [[Dietary Fats results in increased lipid oxidation] which results in increased abundance of Malondialdehyde], in Serum (PMID 25959017)
- the compound results in decreased lipid oxidation, in Urine (PMID 20667508)
- [the compound results in decreased lipid oxidation] which results in increased abundance of Isoprostanes, in Urine (PMID 20667508)
- the compound results in increased lipid oxidation, in Spleen (PMID 23525258)
- [the compound results in increased lipid oxidation] which results in increased abundance of Malondialdehyde, in Spleen (PMID 23525258)
- tin protoporphyrin IX inhibits the reaction [the compound inhibits the reaction [Dietary Fats results in increased lipid oxidation]], in Serum (PMID 25959017)
- tin protoporphyrin IX inhibits the reaction [the compound inhibits the reaction [[Dietary Fats results in increased lipid oxidation] which results in increased abundance of Malondialdehyde]], in Serum (PMID 25959017)
- the compound inhibits the reaction [Streptozocin results in decreased malonyl-CoA biosynthetic process], in Heart (PMID 22675305)
- the compound results in decreased multicellular organismal iron ion homeostasis, in Liver (PMID 23525258)
- the compound results in decreased multicellular organismal iron ion homeostasis, in Spleen (PMID 23525258)
- the compound results in decreased multicellular organismal iron ion homeostasis, in Serum (PMID 23525258)
- the compound inhibits the reaction [1,1-diethyl-2-hydroxy-2-nitrosohydrazine results in increased negative regulation of vasoconstriction], in Lung, Arteries (PMID 26780163)
- the compound results in decreased positive regulation of apoptotic process, in Retina (PMID 20357190)
- zinc protoporphyrin inhibits the reaction [the compound results in decreased positive regulation of apoptotic process], in Retina (PMID 20357190)
- the compound inhibits the reaction [Dietary Fats results in increased positive regulation of blood pressure], in Cardiovascular System (PMID 22193921)
- the compound results in increased positive regulation of blood pressure, in Portal Vein (PMID 23525258)
- stannous mesoporphyrin inhibits the reaction [the compound inhibits the reaction [Dietary Fats results in increased positive regulation of blood pressure]], in Cardiovascular System (PMID 22193921)
- the compound results in decreased positive regulation of cell death, in Retinal Ganglion Cells (PMID 20357190)
- the compound inhibits the reaction [Dietary Fats results in increased positive regulation of cellular extravasation], in Kidney Glomerulus (PMID 25959017)
- the compound inhibits the reaction [Dietary Fats results in increased positive regulation of macrophage chemotaxis], in Kidney (PMID 22193921)
- the compound results in decreased positive regulation of macrophage chemotaxis, in Islets of Langerhans, Cells, Cultured (PMID 25343247)
- the compound results in decreased positive regulation of macrophage chemotaxis, in Retina (PMID 20357190)
- stannous mesoporphyrin inhibits the reaction [the compound inhibits the reaction [Dietary Fats results in increased positive regulation of macrophage chemotaxis]], in Kidney (PMID 22193921)
- zinc protoporphyrin inhibits the reaction [the compound results in decreased positive regulation of macrophage chemotaxis], in Retina (PMID 20357190)
- the compound inhibits the reaction [Dietary Fats results in decreased positive regulation of nitric oxide biosynthetic process], in Kidney Glomerulus (PMID 25959017)
- the compound results in increased positive regulation of nitric oxide biosynthetic process, in Serum (PMID 25571633)
- tin protoporphyrin IX inhibits the reaction [the compound inhibits the reaction [Dietary Fats results in decreased positive regulation of nitric oxide biosynthetic process]], in Kidney Glomerulus (PMID 25959017)
- the compound results in decreased positive regulation of p38MAPK cascade, in Liver (PMID 25780291)
- the compound results in increased positive regulation of prostaglandin secretion, in Serum (PMID 25571633)
- [the compound results in increased positive regulation of prostaglandin secretion] which results in increased abundance of Epoprostenol, in Serum (PMID 25571633)
- the compound inhibits the reaction [Dietary Fats results in decreased positive regulation of protein serine/threonine kinase activity], in Kidney Glomerulus (PMID 25959017)
- the compound inhibits the reaction [Dietary Fats results in decreased positive regulation of protein serine/threonine kinase activity], in Kidney (PMID 22193921)
- the compound results in increased positive regulation of protein serine/threonine kinase activity, in Serum (PMID 25571633)
- stannous mesoporphyrin inhibits the reaction [the compound inhibits the reaction [Dietary Fats results in decreased positive regulation of protein serine/threonine kinase activity]], in Kidney (PMID 22193921)
- tin protoporphyrin IX inhibits the reaction [the compound inhibits the reaction [Dietary Fats results in decreased positive regulation of protein serine/threonine kinase activity]], in Kidney Glomerulus (PMID 25959017)
- the compound inhibits the reaction [Dietary Fats results in increased positive regulation of reactive oxygen species biosynthetic process], in Kidney Glomerulus (PMID 25959017)
- the compound promotes the reaction [ethyl 6-(N-(2-chloro-4-fluorophenyl)sulfamoyl)cyclohex-1-ene-1-carboxylate results in decreased positive regulation of reactive oxygen species biosynthetic process], in Islets of Langerhans, Cells, Cultured (PMID 25343247)
- the compound results in decreased positive regulation of reactive oxygen species biosynthetic process, in Islets of Langerhans, Cells, Cultured (PMID 25343247)
- ethyl 6-(N-(2-chloro-4-fluorophenyl)sulfamoyl)cyclohex-1-ene-1-carboxylate promotes the reaction [the compound results in decreased positive regulation of reactive oxygen species biosynthetic process], in Islets of Langerhans, Cells, Cultured (PMID 25343247)
- tin protoporphyrin IX inhibits the reaction [the compound inhibits the reaction [Dietary Fats results in increased positive regulation of reactive oxygen species biosynthetic process]], in Kidney Glomerulus (PMID 25959017)
- the compound inhibits the reaction [Dietary Fats results in increased positive regulation of superoxide anion generation], in Kidney (PMID 22193921)
- the compound results in decreased positive regulation of superoxide anion generation, in Kidney Cortex (PMID 20667508)
- stannous mesoporphyrin inhibits the reaction [the compound inhibits the reaction [Dietary Fats results in increased positive regulation of superoxide anion generation]], in Kidney (PMID 22193921)
- stannous mesoporphyrin inhibits the reaction [the compound results in decreased positive regulation of superoxide anion generation], in Kidney Cortex (PMID 20667508)
- the compound inhibits the reaction [Glucose results in increased reactive oxygen species metabolic process], in Myocytes, Cardiac, Cells, Cultured (PMID 24810525)
- zinc protoporphyrin inhibits the reaction [the compound inhibits the reaction [Glucose results in increased reactive oxygen species metabolic process]], in Myocytes, Cardiac, Cells, Cultured (PMID 24810525)
- the compound affects regulation of mitochondrial membrane potential, in Embryo, Mammalian, Mesencephalon, Neurons, Cells, Cultured (PMID 27097841)
- the compound inhibits the reaction [1-Methyl-4-phenylpyridinium affects regulation of mitochondrial membrane potential], in Embryo, Mammalian, Mesencephalon, Neurons, Cells, Cultured (PMID 27097841)
- the compound inhibits the reaction [1-Methyl-4-phenylpyridinium affects regulation of mitochondrial membrane potential], in Embryo, Mammalian, Mesencephalon, Astrocytes, Cells, Cultured (PMID 27097841)
- the compound inhibits the reaction [Oxygen deficiency affects regulation of mitochondrial membrane potential], in Myocytes, Cardiac, Cells, Cultured (PMID 24658657)
- the compound inhibits the reaction [SNCA protein affects regulation of mitochondrial membrane potential], in Embryo, Mammalian, Mesencephalon, Neurons, Cells, Cultured (PMID 27097841)
- the compound promotes the reaction [1-Methyl-4-phenylpyridinium affects regulation of mitochondrial membrane potential], in Embryo, Mammalian, Mesencephalon, Neurons, Cells, Cultured (PMID 27097841)
- Deferoxamine inhibits the reaction [the compound affects regulation of mitochondrial membrane potential], in Embryo, Mammalian, Mesencephalon, Neurons, Cells, Cultured (PMID 27097841)
- FTMT protein inhibits the reaction [the compound affects regulation of mitochondrial membrane potential], in Embryo, Mammalian, Mesencephalon, Neurons, Cells, Cultured (PMID 27097841)
- Methylene Blue promotes the reaction [the compound affects regulation of mitochondrial membrane potential], in Embryo, Mammalian, Mesencephalon, Neurons, Cells, Cultured (PMID 27097841)
- tin protoporphyrin IX inhibits the reaction [the compound inhibits the reaction [Oxygen deficiency affects regulation of mitochondrial membrane potential]], in Myocytes, Cardiac, Cells, Cultured (PMID 24658657)
- zinc protoporphyrin affects the reaction [the compound promotes the reaction [1-Methyl-4-phenylpyridinium affects regulation of mitochondrial membrane potential]], in Embryo, Mammalian, Mesencephalon, Neurons, Cells, Cultured (PMID 27097841)
- zinc protoporphyrin inhibits the reaction [the compound inhibits the reaction [1-Methyl-4-phenylpyridinium affects regulation of mitochondrial membrane potential]], in Embryo, Mammalian, Mesencephalon, Neurons, Cells, Cultured (PMID 27097841)
- zinc protoporphyrin inhibits the reaction [the compound inhibits the reaction [1-Methyl-4-phenylpyridinium affects regulation of mitochondrial membrane potential]], in Embryo, Mammalian, Mesencephalon, Astrocytes, Cells, Cultured (PMID 27097841)
- zinc protoporphyrin inhibits the reaction [the compound inhibits the reaction [SNCA protein affects regulation of mitochondrial membrane potential]], in Embryo, Mammalian, Mesencephalon, Neurons, Cells, Cultured (PMID 27097841)
- the compound inhibits the reaction [Glucose results in decreased superoxide dismutase activity], in Myocytes, Cardiac, Cells, Cultured (PMID 24810525)
- zinc protoporphyrin inhibits the reaction [the compound inhibits the reaction [Glucose results in decreased superoxide dismutase activity]], in Myocytes, Cardiac, Cells, Cultured (PMID 24810525)
- the compound inhibits the reaction [Dietary Fats inhibits the reaction [Acetylcholine results in increased vasodilation]], in Aorta (PMID 25959017)
- tin protoporphyrin IX inhibits the reaction [the compound inhibits the reaction [Dietary Fats inhibits the reaction [Acetylcholine results in increased vasodilation]]], in Aorta (PMID 25959017)

Compound: cobaltiprotoporphyrin (MeSH C007095)
